# somatostatin receptor 3
KEGG ortholog K04219
Symbol: SSTR3

[Pathways]
- Neuroactive ligand-receptor interaction (map04080)
- Hormone signaling (map04081)
- Growth hormone synthesis, secretion and action (map04935)

[Functional classification]
- KEGG Orthology (KO) > Brite Hierarchies > Protein families: signaling and cellular processes > G protein-coupled receptors
- G protein-coupled receptors > Rhodopsin family > Peptide > Somatostatin

[Genes in model organisms]
- Homo sapiens (human): SSTR3
- Mus musculus (house mouse): Sstr3
- Rattus norvegicus (rat): Sstr3
- Danio rerio (zebrafish): sstr3b, sstr3a

[Cross-references]
- GO: 0004994

[References]
- Yamada Y et al. Somatostatin receptors, an expanding gene family: cloning and functional characterization of human SSTR3, a protein coupled to adenylyl cyclase. Mol Endocrinol 6:2136-42 (1992) PMID:1337145
